Beta-alanine inhibits the lactyltransferase activity of AARS1 (Human).
Organism: Homo sapiens
Type: Gene Ontology causal activity model
Gene products: AARS1, TP53

Steps, upstream to downstream:
1. peptide lactyltransferase (ATP-dependent) activity, enabled by AARS1 [direct assay: PMID 38653238]
   input: TP53 [PMID 38653238]
   part of: negative regulation of signal transduction by p53 class mediator [PMID 38653238]
   small-molecule inhibitor (-): beta-alanine
   directly negatively regulates (-) step 2 (TP53 molecular condensate scaffold activity) [direct assay: PMID 38653238]

2. molecular condensate scaffold activity, enabled by TP53 [direct assay: PMID 38653238]
   occurs in: nucleus [PMID 14963330, PMID 16322561]
   part of: DNA damage response, signal transduction by p53 class mediator [PMID 15149599, PMID 20160708]
   directly positively regulates (+) step 3 (TP53 DNA-binding transcription factor activity, RNA polymerase II-specific) [direct assay: PMID 38653238]

3. DNA-binding transcription factor activity, RNA polymerase II-specific, enabled by TP53 [direct assay: PMID 34381247]
   occurs in: nucleus [PMID 14963330, PMID 16322561]
   part of: DNA damage response, signal transduction by p53 class mediator [PMID 15149599, PMID 20160708]